2-amino-4-hydroxy-5-phosphonopentanoate (cpd31391) in ModelSEED biochemistry

formula C5H11NO6P, charge -1, mass 212.119; SMILES [NH3+]C(CC(O)CP(=O)([O-])O)C(=O)[O-]; InChIKey LNSLSAKROUFKEI-UHFFFAOYSA-M

MetaCyc CPD-16794

Formed in:
- L-Amino-Acids + 2-keto-4-hydroxy-5-phosphopentanoate <=> 2-Oxo-carboxylates + 2-amino-4-hydroxy-5-phosphonopentanoate (rxn44696)
Consumed in:
- ATP + L-Arginine + 2-amino-4-hydroxy-5-phosphonopentanoate <=> ADP + Phosphate + H+ + L-arginyl-4-hydroxy-5-phosphonopentanoate (rxn42168)
- 2-amino-4-hydroxy-5-phosphonopentanoate <=> H2O + 2-amino-5-phosphono-3-pentenoate (rxn48189)